A compound

## Properties
- Formula: C6H8O9S
- Exact mass: 255.9889
- Mol weight: 256.1873

This compound is Ascorbate 2-sulfate.
KEGG compound C02812

## Cross-references
- PubChem: 5762
- ChEBI: 2869
- NIKKAJI: J2.740.121J
